TNFRSF13C: pathway-derived functional interactions
Reactome functional interaction network. Organism: Homo sapiens.

TNFRSF13C is acted on by [catalysis] ADRM1, PSMA1, PSMA2, PSMA3, PSMA4, PSMA5, PSMA6, PSMA7, PSMB1, PSMB2, PSMB3, PSMB4, PSMB5, PSMB6, PSMB7, PSMC1, PSMC2, PSMC3, PSMC4, PSMC5, PSMC6, PSMD1, PSMD11, PSMD12, PSMD13, PSMD14, PSMD2, PSMD3, PSMD6, PSMD7, PSMD8, SEM1.
TNFRSF13C is acted on by [expression control] NFKB1.
TNFRSF13C is functionally linked, without direction, to [same complex, same reaction, shared input] BIRC2, BIRC3, MAP3K14, TRAF2, TRAF3.
TNFRSF13C is functionally linked, without direction, to [same complex, shared input] TNFSF13B.